EC 1.2.7.1: pyruvate synthase (BRENDA) (part 2 of 4)

Cofactors:
- FAD, FMN and lipoic acid are not found; Methanosarcina barkeri [Bock 1996b]
- the enzyme is not coenzyme F420-dependent; Methanococcus maripaludis [Lin 2003]
- [4Fe-4S]-center (enzyme contains an extremely thermostable [4Fe-4S] ferredoxin. The Fe-S cluster has three cysteines and one aspartate as the cluster ligands. The 4Fe ferredoxin is degraded to 3Fe ferredoxin during aerobic purification. The aerobically-purified ferredoxin is reversibly converted back to the [4Fe-4S] ferredoxin by the addition of ferrous ions under reducing conditions. The anaerobically-purified [4Fe-4S] ferredoxin is quite stable, little degradtion is observed over 20 h at 100°C, while the half-life of the aerobically-purified ferredoxin is 10 h at 100°C); Thermococcus profundus [Imai 2001]
- [4Fe-4S]-center (presence of three [4Fe-4S] clusters); Thermoanaerobacter kivui [Katsyv 2021]
- [4Fe-4S]-center (protein contains at least two [4Fe-4S] ferredoxin-type clusters); Thermotoga maritima, Pyrococcus furiosus [Smith 1994]
- [4Fe-4S]-center (proteins contains at least two ferredoxin-type [4Fe-4S] clusters per molecule. Km value for ferredoxin is 0.026 microM); Thermotoga maritima [Blamey 1994]
- [4Fe-4S]-center (the delta subunit contains two ferredoxin-type [4Fe-4S] cluster binding motifs, CXXCXXCXXXCP); Thermotoga maritima, Pyrococcus furiosus [Kletzin 1996]
- [4Fe-4S]-center (the enzyme contains at least two [4Fe-4S] clusters. The purified and reconstituted delta subunit contains 8 Fe mol/mol); Pyrococcus furiosus [Menon 1998]
- CoA (pyruvate ferredoxin oxidoreductase activity is strictly CoA-dependent, desulfo-CoA does not serve as cofactor); Thermotoga maritima [Eram 2015]
- CoA (pyruvate ferredoxin oxidoreductase activity is strictly CoA-dependent, desulfo-CoA does not serve as cofactor. The pyruvate decarboxylase activity accepts desulfo-CoA); Pseudothermotoga hypogea [Eram 2015]
- coenzyme A; Thermoanaerobacter kivui [Katsyv 2021]
- FAD (it is possible that flavins play an important regulatory or structural role in the enzyme); Methanococcus maripaludis [Lin 2003]
- Ferredoxin (ferredoxin contains eight atoms of iron and eight acid-labile sulfur groups per molecule. The molecular mass is 6400 Da, the isoelelctric point 3.4. Ferredoxin is stable for at least 1 h at 70°C); Acetivibrio thermocellus [Forget 1983]
- FMN (it is possible that flavins play an important regulatory or structural role in the enzyme); Methanococcus maripaludis [Lin 2003]
- thiamine diphosphate; Thermotoga maritima, Pyrococcus furiosus, Citrobacter sp., Thermoanaerobacter kivui [Smith 1994, Takenaka 2017, Katsyv 2021]
- thiamine diphosphate (0.5-0.7 per mol of enzyme); Pyrococcus furiosus [Blamey 1993]
- thiamine diphosphate (contains 1 mol thiamine diphosphate per mol of enzyme); Methanosarcina barkeri [Bock 1996a]
- thiamine diphosphate (essential cofactor, upon addition of Mg2+, an ion that stabilizes thiamine diphosphate, the enzymatic activity almost doubles); Chlamydomonas reinhardtii [van Lis 2013]
- thiamine diphosphate (per mol, the enzyme contains 0.8 mol thiamine diphosphate); Archaeoglobus fulgidus [Kunow 1995]
- thiamine diphosphate (the beta subunit contains four conserved cysteines in addition to a thiamine diphosphate-binding domain); Thermotoga maritima, Pyrococcus furiosus [Kletzin 1996]
- thiamine diphosphate (the enzyme contained 1 mol/mol thiamine diphosphate); Methanosarcina barkeri [Bock 1996b]

Metals and ions:
- 4Fe-4S cluster (the enzyme contains three [4Fe-4S]2+/1+ clusters all with very low reduction potentials); Methanosarcina barkeri [Bock 1997]
- copper (protein contains a copper-center); Pyrococcus furiosus [Smith 1994]
- Iron (13.6 mol of iron per mol of protein); Thermoanaerobacter kivui [Katsyv 2021]
- Iron (8.3 gatoms/100000 g of protein); Pyrococcus furiosus [Blamey 1993]
- Iron (contains about 12 mol of non-heme iron per mol of enzyme); Methanosarcina barkeri [Bock 1996a]
- Iron (per mol, the enzyme contains 9 mol of non-heme iron, and 8 mol of acid-labile sulfur. No inhibition by sodium arsenite); Archaeoglobus fulgidus [Kunow 1995]
- Iron (the enzyme contains at least two [4Fe-4S] clusters. The purified and reconstituted delta subunit contains 8 Fe mol/mol); Pyrococcus furiosus [Menon 1998]
- Iron-sulfur cluster (porE encodes the 21500 Da subunit that contains a high cysteinyl residue content and a motif indicative of a [FeS] cluster. Subunit porF also also has a high cysteinyl residue content, and two [FeS] cluster motifs. Based upon these results, it is proposed that PorE and PorF are components of a specialized system required to transfer low-potential electrons for pyruvate biosynthesis); Methanococcus maripaludis [Lin 2003]
- Mg2+ (2 mM used in assay conditions); Citrobacter sp. [Takenaka 2017]
- Mg2+ (upon addition of Mg2+, an ion that stabilizes thiamine diphosphate, the enzymatic activity almost doubles); Chlamydomonas reinhardtii [van Lis 2013]

Activators (+):
- dithiothreitol has no influence on the activity; Chlamydomonas reinhardtii [van Lis 2013]
- phosphate (the purified enzyme is slightly stimulated by high phosphate concentrations. Addition of 200 mM potassium (or sodium) phosphate stimulates the enzyme activity 3-4fold); Methanosarcina barkeri [Bock 1996a]
- thiamine diphosphate (stimulatory); Thermotoga maritima [Blamey 1994]
- thioredoxin 1 (the Desulfovibrio vulgaris thioredoxin1 system activates the enzyme); Desulfovibrio vulgaris [Pieulle 2011]

Inhibitors (-):
- no substrate inhibition with CoA up to 0.1 mM. Slightly or not inhibited at all by glyoxylate, nitrite, CO or potential physiological effectors. Not inhibited by CO. Potential affectors such as ATP, ADP, AMP, cAMP, GTP, GDP, GMP, NAD+, NADH, and glyceraldehyde 3-phosphate, at concentrations of 2 mM, do not affect the activity; Methanococcus maripaludis [Lin 2003]
- not inhibitory: carbon monoxide, sodium cyanide, sodium fluoride, sodium azide; Thermotoga maritima [Blamey 1994]
- the enzyme is not inhibited by sodium nitrite (50 mM) or carbon monoxide (100% CO as gas phase); Archaeoglobus fulgidus [Kunow 1995]
- [4Fe-4S]-center (CoA binds to domain III and CoA binding and domain III movement drive electron transfer from the TPP, which is coordinated by domains I and IV, into the domain V [4Fe-4S] clusters); Moorella thermoacetica [Chen 2018]
- carbon monoxide (0.0072 mM, 50% inhibition); Pyrococcus furiosus [Blamey 1993]
- dioxygen (the enzyme is inactivated by dioxygen. Less than 50% of the original activity remains when the protein (0.23 mg/ml in 50 mM Tris/HCl pH 7.5) is exposed to air for 80 min at 25°C. Attempts to reactivate the enzyme by anoxic incubation in the presence of 2 mM dithiothreitol fail); Archaeoglobus fulgidus [Kunow 1995]
- Dithionite (with 5 mM dithionite, the half-life is 7 h at 2 °C, with about 90% of the original activity being lost after 24 h); Methanococcus maripaludis [Lin 2003]
- glyoxylate (20 mM, about 40% of the original activity is lost. 2 mM glyoxylate inhibits 6%); Methanococcus maripaludis [Lin 2003]
- KCl (0.5 M, 50% inhibition); Archaeoglobus fulgidus [Kunow 1995]
- KCl (1020% inhibition is observed with 50 mM KCl, while with higher concentrations (maximum, 0.6 M), 4665% activation is reached, and further increased concentrations of KCl are inhibitory, enzyme Ape2126/2128); Aeropyrum pernix [Nishizawa 2005]
- NaCl (the addition of 0.3 M NaCl causes a significant inhibition (up to 80%) of the activity); Chlamydomonas reinhardtii [van Lis 2013]
- nitazoxanide (52% inhibition at 0.040 mM, 25°C, pH 7.4); Clostridioides difficile [Warren 2012]
- nitrite; Pyrococcus furiosus [Blamey 1993]
- oxygen; Methanococcus maripaludis [Lin 2003]
- Sodium nitrite; Methanosarcina barkeri, Thermotoga maritima [Bock 1996a, Blamey 1994, Bock 1996b]
- thiamin diphosphate (CoA binds to domain III and CoA binding and domain III movement drive electron transfer from the TPP, which is coordinated by domains I and IV, into the domain V [4Fe-4S] clusters); Moorella thermoacetica [Chen 2018]
- VPC161183 (36% inhibition at 0.040 mM, 25°C, pH 7.4); Clostridioides difficile [Warren 2012]
- VPC161195 (56% inhibition at 0.040 mM, 25°C, pH 7.4); Clostridioides difficile [Warren 2012]
- VPC161219 (61% inhibition at 0.040 mM, 25°C, pH 7.4); Clostridioides difficile [Warren 2012]
- VPC162096; Clostridioides difficile [Warren 2012]
- VPC162125 (71% inhibition at 0.040 mM, 25°C, pH 7.4); Clostridioides difficile [Warren 2012]
- VPC162134 (75% inhibition at 0.040 mM, 25°C, pH 7.4); Clostridioides difficile [Warren 2012]
- VPC16a1011 (34% inhibition at 0.040 mM, 25°C, pH 7.4); Clostridioides difficile [Warren 2012]
- VPC16b1094 (66% inhibition at 0.040 mM, 25°C, pH 7.4); Clostridioides difficile [Warren 2012]
- VPC16b2031 (84% inhibition at 0.040 mM, 25°C, pH 7.4); Clostridioides difficile [Warren 2012]

Ki:
- 10 mM for Sodium nitrite (37°C, pH 7.0); Methanosarcina barkeri [Bock 1996a]
- 10 mM for Sodium nitrite (pH 7, 37°C); Methanosarcina barkeri [Bock 1996b]
- 11 mM for nitrite (pH 8.4, 80°C); Pyrococcus furiosus [Blamey 1993]
- 54 mM for Sodium nitrite (pH 8.2, 80°C); Thermotoga maritima [Blamey 1994]

IC50:
- 0.008 mM for VPC162134 (25°C, pH 7.4); Clostridioides difficile [Warren 2012]
- 0.024 mM for nitazoxanide (25°C, pH 7.4); Clostridioides difficile [Warren 2012]

KM:
- pH 8.0, 80°C, kinetic parameters for the native and mutant forms of Pyrococcus furiosus ferredoxin; Pyrococcus furiosus [Zhou 1997]
- 0.00049 mM for pyruvate (pH 8.5, 85°C); Thermococcus kodakarensis [Nisa 2020]
- 0.0037 mM for oxidized ferredoxin 2 (in 25 mM potassium phosphate buffer (pH 7.0), 0.2 mM thiamine diphosphate, 1 mM MgCl2, at 25 °C); Chlamydomonas reinhardtii [van Lis 2013]
- 0.0046 mM for oxidized ferredoxin 1 (in 25 mM potassium phosphate buffer (pH 7.0), 0.2 mM thiamine diphosphate, 1 mM MgCl2, at 25 °C); Chlamydomonas reinhardtii [van Lis 2013]
- 0.0052 mM for CoA (in 25 mM potassium phosphate buffer (pH 7.0), 0.2 mM thiamine diphosphate, 1 mM MgCl2, at 25 °C); Chlamydomonas reinhardtii [van Lis 2013]
- 0.0058 mM for CoA (pH 8.6, 37°C); Methanococcus maripaludis [Lin 2003]
- 0.006 mM for CoA (37°C, pH 7.0); Methanosarcina barkeri [Bock 1996a]
- 0.006 mM for CoA (pH 7, 37°C); Methanosarcina barkeri [Bock 1996b]
- 0.01 mM for oxidized ferredoxin (pH 7.5, 65°C); Archaeoglobus fulgidus [Kunow 1995]
- 0.019 mM for oxidized ferredoxin (pH 7.5, 66°C); Thermoanaerobacter kivui [Katsyv 2021]
- 0.02 mM for CoA (pH 7.5, 65°C); Archaeoglobus fulgidus [Kunow 1995]
- 0.02 mM for CoA (pH 8.4, 80°C); Thermococcus guaymasensis [Eram 2014]
- 0.021 mM for CoA (pH 8.4, 80°C); Pseudothermotoga hypogea [Eram 2015]
- 0.025 mM for CoA (pH 7.5, 66°C); Thermoanaerobacter kivui [Katsyv 2021]
- 0.028 mM for CoA (free enzyme, at pH 7.0 and 30°C); Citrobacter sp. [Takenaka 2017]
- 0.03 mM for oxidized ferredoxin (37°C, pH 7.0, ferredoxin from Clostridium pasteurianum); Methanosarcina barkeri [Bock 1996a]
- 0.03 mM for oxidized ferredoxin (clostridial ferredoxin, pH 7, 37°C); Methanosarcina barkeri [Bock 1996b]
- 0.054 mM for CoA (pH 7.6, 70°C); Hydrogenobacter thermophilus [Yoon 1997]
- 0.063 mM for CoA (pH 8.4, 80°C); Thermotoga maritima [Eram 2015]
- 0.07 mM for Oxidized benzyl viologen (37°C, pH 7.0); Methanosarcina barkeri [Bock 1996a]
- 0.07 mM for Oxidized benzyl viologen (clostridial ferredoxin, pH 7, 37°C); Methanosarcina barkeri [Bock 1996b]
- 0.07 mM for pyruvate (37°C, pH 7.0); Methanosarcina barkeri [Bock 1996a]
- 0.07 mM for pyruvate (pH 7, 37°C); Methanosarcina barkeri [Bock 1996b]
- 0.094 mM for oxidized ferredoxin (pH 8.4, 80°C); Pyrococcus furiosus [Blamey 1993]
- 0.11 mM for CoA (pH 8.4, 80°C); Pyrococcus furiosus [Blamey 1993]
- 0.11 mM for pyruvate (pH 7.5, 66°C); Thermoanaerobacter kivui [Katsyv 2021]
- 0.115 mM for CoA (pH 8.5, 85°C); Thermococcus kodakarensis [Nisa 2020]
- 0.115 mM for pyruvate (pH 8.6, 37°C); Methanococcus maripaludis [Lin 2003]
- 0.12 mM for pyruvate (free enzyme, at pH 7.0 and 30°C); Citrobacter sp. [Takenaka 2017]
- 0.13 mM for pyruvate (pH 8.4, 80°C); Pseudothermotoga hypogea [Eram 2015]
- 0.14 mM for oxidized methyl viologen (pH 8.4, 80°C); Pseudothermotoga hypogea [Eram 2015]
- 0.16 mM for pyruvate (in 25 mM potassium phosphate buffer (pH 7.0), 0.2 mM thiamine diphosphate, 1 mM MgCl2, at 25 °C); Chlamydomonas reinhardtii [van Lis 2013]
- 0.205 mM for 2-oxobutyrate (pH 8.6, 37°C); Methanococcus maripaludis [Lin 2003]
- 0.24 mM for pyruvate (pH 8.5, 80°C, enzyme Ape2126/2128); Aeropyrum pernix [Nishizawa 2005]
- 0.25 mM for pyruvate (pH 8.4, 80°C); Thermococcus guaymasensis [Eram 2014]
- 0.264 mM for oxaloacetate (pH 8.6, 37°C); Methanococcus maripaludis [Lin 2003]
- 0.3 mM for pyruvate (pH 7.5, 65°C); Archaeoglobus fulgidus [Kunow 1995]
- 0.34 mM for CoA (pH 8.2, 80°C); Thermotoga maritima [Blamey 1994]
- 0.37 mM for pyruvate (enzyme immobilized in alginate hydrogel, at pH 7.0 and 30°C); Citrobacter sp. [Takenaka 2017]
- 0.4 mM for pyruvate (pH 8.4, 80°C); Thermotoga maritima [Eram 2015]
- 0.42 mM for CoA (at pH 8.5 and 35°C); Desulfomicrobium sp. [Kushkevych 2015]
- 0.46 mM for pyruvate (pH 8.4, 80°C); Pyrococcus furiosus [Blamey 1993]
- 0.54 mM for CoA (at pH 8.5 and 35°C); Desulfovibrio piger [Kushkevych 2015]
- 0.54 mM for CoA (enzyme immobilized in alginate hydrogel, at pH 7.0 and 30°C); Citrobacter sp. [Takenaka 2017]
- 0.67 mM for CoA (in 100 mM potassium phosphate buffer, pH 6.8, temperature not specified in the publication); Chlamydomonas reinhardtii [Noth 2013]
- 1.65 mM for pyruvate (in 100 mM potassium phosphate buffer, pH 6.8, temperature not specified in the publication); Chlamydomonas reinhardtii [Noth 2013]
- 14.5 mM for pyruvate (pH 8.2, 80°C); Thermotoga maritima [Blamey 1994]
- 2.33 mM for oxidized methyl viologen (in 100 mM potassium phosphate buffer, pH 6.8, temperature not specified in the publication); Chlamydomonas reinhardtii [Noth 2013]
- 2.5-5 mM for pyruvate (at pH 8.5 and 35°C); Desulfomicrobium sp. [Kushkevych 2015]
- 2.72 mM for pyruvate (at pH 8.5 and 35°C); Desulfovibrio piger [Kushkevych 2015]
- 3.45 mM for pyruvate (pH 7.6, 70°C); Hydrogenobacter thermophilus [Yoon 1997]

kcat:
- 109 s-1 for CoA (free enzyme, at pH 7.0 and 30°C); Citrobacter sp. [Takenaka 2017]
- 13 s-1 for 2-oxobutyrate (pH 8.6, 37°C); Methanococcus maripaludis [Lin 2003]
- 18 s-1 for oxaloacetate (pH 8.6, 37°C); Methanococcus maripaludis [Lin 2003]
- 27 s-1 for pyruvate (pH 8.6, 37°C); Methanococcus maripaludis [Lin 2003]
- 35 s-1 for pyruvate (enzyme immobilized in alginate hydrogel, at pH 7.0 and 30°C); Citrobacter sp. [Takenaka 2017]
- 39 s-1 for CoA (enzyme immobilized in alginate hydrogel, at pH 7.0 and 30°C); Citrobacter sp. [Takenaka 2017]
- 94 s-1 for pyruvate (free enzyme, at pH 7.0 and 30°C); Citrobacter sp. [Takenaka 2017]

kcat/KM:
- pH 8.0, 80°C, kinetic parameters for the native and mutant forms of Pyrococcus furiosus ferredoxin; Pyrococcus furiosus [Zhou 1997]
- 234.8 mM-1 s-1 for pyruvate (pH 8.6, 37°C); Methanococcus maripaludis [Lin 2003]
- 3.6 mM-1 s-1 for 2-oxobutyrate (pH 8.6, 37°C); Methanococcus maripaludis [Lin 2003]
- 3900 mM-1 s-1 for CoA (free enzyme, at pH 7.0 and 30°C); Citrobacter sp. [Takenaka 2017]
- 68.2 mM-1 s-1 for oxaloacetate (pH 8.6, 37°C); Methanococcus maripaludis [Lin 2003]
- 72 mM-1 s-1 for CoA (enzyme immobilized in alginate hydrogel, at pH 7.0 and 30°C); Citrobacter sp. [Takenaka 2017]
- 780 mM-1 s-1 for pyruvate (free enzyme, at pH 7.0 and 30°C); Citrobacter sp. [Takenaka 2017]
- 95 mM-1 s-1 for pyruvate (enzyme immobilized in alginate hydrogel, at pH 7.0 and 30°C); Citrobacter sp. [Takenaka 2017]

Specific activity:
- 0.04 µmol/min/mg (pH 7.5, 65°C, cell extract); Archaeoglobus lithotrophicus [Vornolt 1995]
- 0.06 µmol/min/mg (pH 7.5, 65°C, cell extract); Archaeoglobus profundus [Vornolt 1995]
- 0.13 µmol/min/mg (50°C, pH not specified in the publication, enzyme from lactate-grown cells); Archaeoglobus fulgidus [Labes 2001]
- 0.3 µmol/min/mg (pH 8.6, 37°C, substrate: indol-3-pyruvate); Methanococcus maripaludis [Lin 2003]
- 0.4 µmol/min/mg (using cytochrome c as electron acceptor, in 25 mM potassium phosphate buffer (pH 7.0), 0.2 mM thiamine diphosphate, 1 mM MgCl2, at 25 °C); Chlamydomonas reinhardtii [van Lis 2013]
- 0.7 µmol/min/mg (pH 7.5, 65°C, cell extract); Archaeoglobus fulgidus [Vornolt 1995]
- 1.8 µmol/min/mg (acceptor methylene blue, pH 7.5, 66°C); Thermoanaerobacter kivui [Katsyv 2021]
- 119 µmol/min/mg (pH 8.4, 80°C); Pseudothermotoga hypogea [Eram 2015]
- 12 µmol/min/mg (using benzyl viologen as electron acceptor, in 25 mM potassium phosphate buffer (pH 7.0), 0.2 mM thiamine diphosphate, 1 mM MgCl2, at 25 °C); Chlamydomonas reinhardtii [van Lis 2013]
- 2.3 µmol/min/mg (using FMN as electron acceptor, in 25 mM potassium phosphate buffer (pH 7.0), 0.2 mM thiamine diphosphate, 1 mM MgCl2, at 25 °C); Chlamydomonas reinhardtii [van Lis 2013]
- 20 µmol/min/mg (pH 8.4, 80°C); Pyrococcus furiosus [Blamey 1993]
- 20.2 µmol/min/mg (purified enzyme, pH 8.4, 80°C); Thermococcus guaymasensis [Eram 2014]
- 27.2 µmol/min/mg (acceptor ferredoxin, pH 7.5, 66°C); Thermoanaerobacter kivui [Katsyv 2021]
- 3.46 µmol/min/mg (pH 7.6, 70°C); Hydrogenobacter thermophilus [Yoon 1997]
- 3.6 µmol/min/mg (pH 8.6, 37°C, substrate: 2-oxobutyrate); Methanococcus maripaludis [Lin 2003]
- 3.7 µmol/min/mg (using methyl viologen as electron acceptor, in 25 mM potassium phosphate buffer (pH 7.0), 0.2 mM thiamine diphosphate, 1 mM MgCl2, at 25 °C); Chlamydomonas reinhardtii [van Lis 2013]
- 4.5 µmol/min/mg (using spinach ferredoxin 1 as electron acceptor, in 25 mM potassium phosphate buffer (pH 7.0), 0.2 mM thiamine diphosphate, 1 mM MgCl2, at 25 °C); Chlamydomonas reinhardtii [van Lis 2013]
- 4.7 µmol/min/mg (using methylene blue as electron acceptor, in 25 mM potassium phosphate buffer (pH 7.0), 0.2 mM thiamine diphosphate, 1 mM MgCl2, at 25 °C); Chlamydomonas reinhardtii [van Lis 2013]
- 40 µmol/min/mg (pH 7.5, 25°C); Giardia intestinalis [Townson 1996]
- 6.3 µmol/min/mg (using Chlamydomonas reinhardtii ferredoxin 1 as electron acceptor, in 25 mM potassium phosphate buffer (pH 7.0), 0.2 mM thiamine diphosphate, 1 mM MgCl2, at 25 °C); Chlamydomonas reinhardtii [van Lis 2013]
- 6.5 µmol/min/mg (pH 8.6, 37°C, substrate: oxaloacetate); Methanococcus maripaludis [Lin 2003]
- 7.4 µmol/min/mg (pH 8.6, 37°C, substrate: pyruvate); Methanococcus maripaludis [Lin 2003]
- 72 µmol/min/mg (acceptor methyl viologen, pH 9, 40°C); Desulfocurvibacter africanus [Witt 2019]
- 78 µmol/min/mg (pH 8.4, 80°C); Thermotoga maritima [Eram 2015]

Function:
- malfunction (resistance to metronidazole is associated with enzyme down-regulation); Giardia intestinalis [Leitsch 2011]
- metabolism (anaerobic fermentative metabolism of glycerol. Proteome analysis as well as enzyme assays performed in cell-free extracts demonstrate that glycerol is degraded via glyceraldehyde-3-phosphate, which is further metabolized through the lower part of glycolysis leading to formation of mainly ethanol and hydrogen); Anaerobium acetethylicum [Patil 2017]
- metabolism (the enzyme is involved in catabolism of pyruvate); Methanosarcina barkeri [Bock 1996b]
- physiological function (Archaeoglobus fulgidus strain 7324 converts starch to acetate via a modified Embden-Meyerhof pathway and acetyl-CoA synthetase (ADP-forming)); Archaeoglobus fulgidus [Labes 2001]
- physiological function (Zn-dependent dehydrogenase 2-ADH, pyruvate-ferredoxin oxidoreductase PFOR and several glycolytic enzymes coexist in a protein complex. Native 2-ADH is present in two forms, PFOR-bound and PFOR-free. The enzyme activity of 2-ADH is inhibited in a non-competitive mode by PFOR, implying the interaction of 2-ADH and PFOR negatively regulate alcohol formation); Caldanaerobacter subterraneus subsp. tengcongensis [Wang 2012]
- physiological function (first enzyme of pyruvate catabolism); Methanosarcina barkeri [Bock 1996a]
- physiological function (in a cytosolic hydrogenase-deficient strain, pyruvate:ferredoxin oxidoreductase POR and 2-oxoisovalerate:ferredoxin oxidoreductase VOR specifically function in oxidation of pyruvate and branched-chain amino acids, respectively, and the lack of POR or VOR is compensated for by promoting the oxidation of another substrate driven by the remaining oxidoreductase); Thermococcus kodakarensis [Nohara 2014]
- physiological function (in autotrophic methanogens, pyruvate oxidoreductase plays a key role in the assimilation of CO2 and the biosynthesis of organic carbon); Methanococcus maripaludis [Lin 2003]
- physiological function (pyruvate ferredoxin oxidoreductase, encoded by PforA, plays a key role in pyruvate dissimilation. Although the pfl gene encoding pyruvate formate-lyase is normally expressed at low levels, it is crucial for biosynthesis in Thermoanaerobacterium saccharolyticum. In pforA deletion strains, pfl expression increases and is able to partially compensate for the loss of pyruvate ferredoxin oxidoreductase activity. Deletion of both pforA and pfl results in a strain that requires acetate and formate for growth and produces lactate as the primary fermentation product, achieving 88% theoretical lactate yield); Thermoanaerobacterium saccharolyticum [Zhou 2015]
- physiological function (the enzyme is a surface-associated cell-binding protein that lacks enzyme activity and is involved in cytoadherence to host cells); Trichomonas vaginalis [Meza-Cervantez 2011]
- physiological function (the enzyme is involved in proliferation, adhesion to host cells, and abscess formation, thereby influencing the pathogenicity of Trichomonas vaginalis); Trichomonas vaginalis [Song 2016]
- physiological function PFOR is translated after the second phase of the excystation process; Giardia intestinalis [Nino 2010]

Expression:
- the operon organization for Pyrococcus furiosus pyruvate ferredoxin oxidoreductase POR and 2-oxoisovalerate ferredoxin oxidoreductase VOR is porG-vorDAB-porDAB, wherein the gamma subunit is shared by the two enzymes; Pyrococcus furiosus [Kletzin 1996]
- Giardia intestinalis metronidazole-resistant Giardia line 106-2ID10 has decreased PFOR activity (down-regulated) [Dunn 2010]
- up-regulated (higher specific activity when cultures are grown on the maltose medium); Pyrococcus furiosus [Adams 2001]

References:
[Yoon 1997] Yoon, K.S.; Ishii, M.; Kodama, T.; Igarashi, Y. Purification and characterization of pyruvate:ferredoxin oxidoreductase from Hydrogenobacter thermophilus TK-6 (1997), Arch. Microbiol., 167, 275-279.
[Blamey 1993] Blamey, J.M.; Adams, M.W.W. Purification and characterization of pyruvate ferredoxin oxidoreductase from the hyperthermophilic archaeon Pyrococcus furiosus (1993), Biochim. Biophys. Acta, 1161, 19-27.
[Kletzin 1996] Kletzin, A.; Adams, M.W.W. Molecular and phylogenetic chararcterization of pyruvate and 2-ketoisovalerate ferredoxin oxidoreductases from Pyrococcus furiosus and pyruvate ferredoxin oxidoreductase from Thermotoga maritima (1996), J. Bacteriol., 178, 248-257.
[Townson 1996] Townson, S.M.; Upcroft, J.A.; Upcroft, P. Characterization and purification of pyruvate:ferredoxin oxidoreductase from Giardia duodenalis (1996), Mol. Biochem. Parasitol., 79, 183-193.
[Bock 1996a] Bock, A.K.; Kunow, J.; Glasemacher, J.; Schönheit, P. Catalytic properties, molecular composition and sequence alignment of pyruvate:ferredoxin oxidoreductase from the methanogenic archaeon Methanosarcina barkeri (strain Fusaro) (1996), Eur. J. Biochem., 237, 35-44.
[Kunow 1995] Kunow, J.; Linder, D.; Thauer, R.K. Pyruvate:ferredoxin oxidoreductase from the sulfate-reducing Archaeoglobus fulgidus: molecular composition, catalytic properties, and sequence alignments (1995), Arch. Microbiol., 163, 21-28.
[Lin 2003] Lin, W.C.; Yang, Y.L.; Whitman, W.B. The anabolic pyruvate oxidoreductase from Methanococcus maripaludis (2003), Arch. Microbiol., 179, 444-456.
[Nishizawa 2005] Nishizawa, Y.; Yabuki, T.; Fukuda, E.; Wakagi, T. Gene expression and characterization of two 2-oxoacid:ferredoxin oxidoreductases from Aeropyrum pernix K1 (2005), FEBS Lett., 579, 2319-2322.
[Nino 2010] Nino, C.A.; Wasserman, M. Synthesis of pyruvate: ferredoxin oxidoreductase and alcohol dehydrogenase E enzymes during Giardia intestinalis excystation (2010), Biomedica, 30, 32-38.
[Dunn 2010] Dunn, L.A.; Burgess, A.G.; Krauer, K.G.; Eckmann, L.; Vanelle, P.; Crozet, M.D.; Gillin, F.D.; Upcroft, P.; Upcroft, J.A. A new-generation 5-nitroimidazole can induce highly metronidazole-resistant Giardia lamblia in vitro (2010), Int. J. Antimicrob. Agents, 36, 37-42.
[Vornolt 1995] Vornolt, J.; Kunow, J.; Stetter, K.; Thauer, R. Enzymes and coenzymes of the carbon monoxide dehydrogenase pathway for autotrophic CO2 fixation in Archaeoglobus lithotrophicus and the lack of carbon monoxide dehydrogenase in the heterotrophic A. profundus (1995), Arch. Microbiol., 163, 112-118.
[Labes 2001] Labes, A.; Schoenheit, P. Sugar utilization in the hyperthermophilic, sulfate-reducing archaeon Archaeoglobus fulgidus strain 7324: starch degradation to acetate and CO2 via a modified Embden-Meyerhof pathway and acetyl-CoA synthetase (ADP-forming) (2001), Arch. Microbiol., 176, 329-338.
[Zhou 1997] Zhou, Z.H.; Adams, M.W. Site-directed mutations of the 4Fe-ferredoxin from the hyperthermophilic archaeon Pyrococcus furiosus: role of the cluster-coordinating aspartate in physiological electron transfer reactions (1997), Biochemistry, 36, 10892-10900.
[Menon 1998] Menon, A.L.; Hendrix, H.; Hutchins, A.; Verhagen, M.F.; Adams, M.W. The delta-subunit of pyruvate ferredoxin oxidoreductase from Pyrococcus furiosus is a redox-active, iron-sulfur protein: evidence for an ancestral relationship with 8Fe-type ferredoxins (1998), Biochemistry, 37, 12838-12846.
[Leitsch 2011] Leitsch, D.; Burgess, A.G.; Dunn, L.A.; Krauer, K.G.; Tan, K.; Duchene, M.; Upcroft, P.; Eckmann, L.; Upcroft, J.A. Pyruvate:ferredoxin oxidoreductase and thioredoxin reductase are involved in 5-nitroimidazole activation while flavin metabolism is linked to 5-nitroimidazole resistance in Giardia lamblia (2011), J. Antimicrob. Chemother., 66, 1756-1765.
[Pieulle 2011] Pieulle, L.; Stocker, P.; Vinay, M.; Nouailler, M.; Vita, N.; Brasseur, G.; Garcin, E.; Sebban-Kreuzer, C.; Dolla, A. Study of the thiol/disulfide redox systems of the anaerobe Desulfovibrio vulgaris points out pyruvate:ferredoxin oxidoreductase as a new target for thioredoxin 1 (2011), J. Biol. Chem., 286, 7812-7821.
[Noth 2013] Noth, J.; Krawietz, D.; Hemschemeier, A.; Happe, T. Pyruvate:ferredoxin oxidoreductase is coupled to light-independent hydrogen production in Chlamydomonas reinhardtii (2013), J. Biol. Chem., 288, 4368-4377.
[Meza-Cervantez 2011] Meza-Cervantez, P.; Gonzalez-Robles, A.; Cardenas-Guerra, R.E.; Ortega-Lopez, J.; Saavedra, E.; Pineda, E.; Arroyo, R. Pyruvate:ferredoxin oxidoreductase (PFO) is a surface-associated cell-binding protein in Trichomonas vaginalis and is involved in trichomonal adherence to host cells (2011), Microbiology, 157, 3469-3482.
[van Lis 2013] van Lis, R.; Baffert, C.; Coute, Y.; Nitschke, W.; Atteia, A. Chlamydomonas reinhardtii chloroplasts contain a homodimeric pyruvate:ferredoxin oxidoreductase that functions with FDX1 (2013), Plant Physiol., 161, 57-71.
[Eram 2014] Eram, M.S.; Oduaran, E.; Ma, K.. The bifunctional pyruvate decarboxylase/pyruvate ferredoxin oxidoreductase from Thermococcus guaymasensis (2014), Archaea, 2014, 349379.
[Bock 1997] Bock, A.K.; Schönheit, P.; Teixeira, M. The iron-sulfur centers of the pyruvate:ferredoxin oxidoreductase from Methanosarcina barkeri (Fusaro) (1997), FEBS Lett., 414, 209-212.
[Wang 2012] Wang, Q.; Wang, Q.; Tong, W.; Bai, X.; Chen, Z.; Zhao, J.; Zhang, J.; Liu, S. Regulation of enzyme activity of alcohol dehydrogenase through its interactions with pyruvate-ferredoxin oxidoreductase in Thermoanaerobacter tengcongensis (2012), Biochem. Biophys. Res. Commun., 417, 1018-1023.
[Blamey 1994] Blamey, J.M.; Adams, M.W. Characterization of an ancestral type of pyruvate ferredoxin oxidoreductase from the hyperthermophilic bacterium, Thermotoga maritima (1994), Biochemistry, 33, 1000-1007.
[Smith 1994] Smith, E.T.; Blamey, J.M.; Adams, M.W. Pyruvate ferredoxin oxidoreductases of the hyperthermophilic archaeon, Pyrococcus furiosus, and the hyperthermophilic bacterium, Thermotoga maritima, have different catalytic mechanisms (1994), Biochemistry, 33, 1008-1016.
[Forget 1983] Forget, P. Purification and characterization of a heat stable ferredoxin isolated from Clostridium thermocellum (1983), Biochimie, 64, 1009-1014.
[Zhou 2015] Zhou, J.; Olson, D.; Lanahan, A.; Tian, L.; Murphy, S.; Lo, J.; Lynd, L. Physiological roles of pyruvate ferredoxin oxidoreductase and pyruvate formate-lyase in Thermoanaerobacterium saccharolyticum JW/SL-YS485 (2015), Biotechnol. Biofuels, 8, 138.
[Nohara 2014] Nohara, K.; Orita, I.; Nakamura, S.; Imanaka, T.; Fukui, T. Genetic examination and mass balance analysis of pyruvate/amino acid oxidation pathways in the hyperthermophilic archaeon Thermococcus kodakarensis (2014), J. Bacteriol., 196, 3831-3839.
[Imai 2001] Imai, T.; Taguchi, K.; Ogawara, Y.; Ohmori, D.; Yamakura, F.; Ikezawa, H.; Urushiyama, A. Characterization and cloning of an extremely thermostable, Pyrococcus furiosus-type 4Fe ferredoxin from Thermococcus profundus (2001), J. Biochem., 130, 649-655.
[Eram 2015] Eram, M.S.; Wong, A.; Oduaran, E.; Ma, K. Molecular and biochemical characterization of bifunctional pyruvate decarboxylases and pyruvate ferredoxin oxidoreductases from Thermotoga maritima and Thermotoga hypogea (2015), J. Biochem., 158, 459-466.
[Takenaka 2017] Takenaka, M.; Yoon, K.S.; Matsumoto, T.; Ogo, S. Acetyl-CoA production by encapsulated pyruvate ferredoxin oxidoreductase in alginate hydrogels (2017), Biores. Technol., 227, 279-285.
[Song 2016] Song, H.O. Influence of 120 kDa pyruvate:ferredoxin oxidoreductase on pathogenicity of Trichomonas vaginalis (2016), Korean J. Parasitol., 54, 71-74.
[Kushkevych 2015] Kushkevych, I.V. Kinetic properties of pyruvate ferredoxin oxidoreductase of intestinal sulfate-reducing bacteria Desulfovibrio piger Vib-7 and Desulfomicrobium sp. Rod-9 (2015), Pol. J. Microbiol., 64, 107-114.
[Bock 1996b] Bock, A.; Kunow, J.; Glasemacher, J.; Schönheit, P. Catalytic properties, molecular composition and sequence alignments of pyruvate ferredoxin oxidoreductase from the methanogenic archaeon Methanosarcina barkeri (strain Fusaro) (1996), Eur. J. Biochem., 237, 35-44 .
[Adams 2001] Adams, M.; Holden, J.; Menon, A.; Schut, G.; Grunden, A.; Hou, C.; Hutchins, A.; Jenney F.E., J.; Kim, C.; Ma, K.; Pan, G.; Roy, R.; Sapra, R.; Story, S.; Verhagen, M. Key role for sulfur in peptide metabolism and in regulation of three hydrogenases in the hyperthermophilic archaeon Pyrococcus furiosus (2001), J. Bacteriol., 183, 716-724 .
[Patil 2017] Patil, Y.; Junghare, M.; Müller, N. Fermentation of glycerol by Anaerobium acetethylicum and its potential use in biofuel production (2017), Microb. Biotechnol., 10, 203-217 .
[Warren 2012] Warren, C.A.; van Opstal, E.; Ballard, T.E.; Kennedy, A.; Wang, X.; Riggins, M.; Olekhnovich, I.; Warthan, M.; Kolling, G.L.; Guerrant, R.L.; Macdonald, T.L.; Hoffman, P.S. Amixicile, a novel inhibitor of pyruvate ferredoxin oxidoreductase, shows efficacy against Clostridium difficile in a mouse infection model (2012), Antimicrob. Agents Chemother., 56, 4103-4111 .
[Witt 2019] Witt, A.; Pozzi, R.; Diesch, S.; Haedicke, O.; Grammel, H. New light on ancient enzymes - in vitro CO2 fixation by pyruvate synthase of Desulfovibrio africanus and Sulfolobus acidocaldarius (2019), FEBS J., 286, 4494-4508 .
[Katsyv 2021] Katsyv, A.; Schoelmerich, M.C.; Basen, M.; Mueller, V. The pyruvate ferredoxin oxidoreductase of the thermophilic acetogen, Thermoanaerobacter kivui (2021), FEBS open bio, 11, 1332-1342 .
[Nisa 2020] Nisa, K.; Ashraf, S.; Siddiqui, M.; Taj, N.; Habib-Ur-Rehma, H.; Bano, A.; Rashid, N. Purification and characterization of a thermostable pyruvate ferredoxin oxidoreductase/pyruvate decarboxylase from Thermococcus kodakaraensis (2020), Pak. J. Zool., 52, 1149-1156 .
[Chen 2018] Chen, P.Y.; Aman, H.; Can, M.; Ragsdale, S.W.; Drennan, C.L. Binding site for coenzyme A revealed in the structure of pyruvate ferredoxin oxidoreductase from Moorella thermoacetica (2018), Proc. Natl. Acad. Sci. USA, 115, 3846-3851 .